MNXR174565: Mg2+-ATPase

Reaction: H(+) (MNXM1) [side 1] + ADP (MNXM40333) [side 1] + PA(18:3(9Z,12Z,15Z)/18:3(9Z,12Z,15Z)) (MNXM734103) [side 2] + phosphate (MNXM9) [side 1] = ATP (MNXM3) [side 1] + PA(18:3(9Z,12Z,15Z)/18:3(9Z,12Z,15Z)) (MNXM734103) [side 1] + H2O (WATER) [side 1]
Mass and charge balanced. Transport between compartments.
EC numbers: 3.6.3.1 (Transferred entry: 7.6.2.1)

The same reaction in each source database:
- ModelSEED rxn18238 (Mg2+-ATPase; 3.6.3.1-RXN.ce.metaexp.CPD-8274_CPD-8274; ATP phosphohydrolase (phospholipid-flipping); aminophospholipid-transporting ATPase; flippase; phospholipid-translocating ATPase): H2O [inside] + ATP [inside] + 1,2-(9Z, 12Z,15Z-octadecatrienoyl)-sn-glycero-3-phosphate [inside] = ADP [inside] + Phosphate [inside] + H+ [inside] + 1,2-(9Z, 12Z,15Z-octadecatrienoyl)-sn-glycero-3-phosphate [outside]
